S-(1,2-dichlorovinyl)cysteine (part 12 of 20)
Homo sapiens, Comparative Toxicogenomics Database, MeSH C039961

- [S-(1,2-dichlorovinyl)cysteine co-treated with Lipopolysaccharides] results in increased expression of MAP1B mRNA (PMID 35811015)
- [S-(1,2-dichlorovinyl)cysteine affects the susceptibility to Lipopolysaccharides] which results in increased expression of MAP2K3 mRNA (PMID 35811015)
- S-(1,2-dichlorovinyl)cysteine inhibits the reaction [Lipopolysaccharides results in decreased expression of MAP2K4P1 mRNA] (PMID 35811015)
- [S-(1,2-dichlorovinyl)cysteine affects the susceptibility to Lipopolysaccharides] which results in increased expression of MAP3K5 mRNA (PMID 35811015)
- [S-(1,2-dichlorovinyl)cysteine affects the susceptibility to Lipopolysaccharides] which results in increased expression of MAP3K5-AS1 mRNA (PMID 35811015)
- [S-(1,2-dichlorovinyl)cysteine co-treated with Lipopolysaccharides] results in increased expression of MAP3K5-AS1 mRNA (PMID 35811015)
- [S-(1,2-dichlorovinyl)cysteine affects the susceptibility to Lipopolysaccharides] which results in increased expression of MAP3K8 mRNA (PMID 35811015)
- [S-(1,2-dichlorovinyl)cysteine co-treated with Lipopolysaccharides] results in increased expression of MAP3K8 mRNA (PMID 35811015)
- [S-(1,2-dichlorovinyl)cysteine affects the susceptibility to Lipopolysaccharides] which results in increased expression of MAPK10 mRNA (PMID 35811015)
- [S-(1,2-dichlorovinyl)cysteine affects the susceptibility to Lipopolysaccharides] which results in increased expression of MARCHF1 mRNA (PMID 35811015)
- [S-(1,2-dichlorovinyl)cysteine affects the susceptibility to Lipopolysaccharides] which results in increased expression of MARCKS mRNA (PMID 35811015)
- [S-(1,2-dichlorovinyl)cysteine co-treated with Lipopolysaccharides] results in increased expression of MARCKS mRNA (PMID 35811015)
- S-(1,2-dichlorovinyl)cysteine inhibits the reaction [Lipopolysaccharides results in increased expression of MARCO mRNA] (PMID 35811015)
- S-(1,2-dichlorovinyl)cysteine inhibits the reaction [Lipopolysaccharides results in increased expression of MARK1 mRNA] (PMID 35811015)
- [S-(1,2-dichlorovinyl)cysteine co-treated with Lipopolysaccharides] results in decreased expression of MARVELD1 mRNA (PMID 35811015)
- [S-(1,2-dichlorovinyl)cysteine affects the susceptibility to Lipopolysaccharides] which results in increased expression of MAS1 mRNA (PMID 35811015)
- [S-(1,2-dichlorovinyl)cysteine co-treated with Lipopolysaccharides] results in increased expression of MAS1 mRNA (PMID 35811015)
- [S-(1,2-dichlorovinyl)cysteine co-treated with Lipopolysaccharides] results in increased expression of MATN1 mRNA (PMID 35811015)
- [S-(1,2-dichlorovinyl)cysteine co-treated with Lipopolysaccharides] results in decreased expression of MB mRNA (PMID 35811015)
- S-(1,2-dichlorovinyl)cysteine inhibits the reaction [Lipopolysaccharides results in increased expression of MB21D2 mRNA] (PMID 35811015)
- [S-(1,2-dichlorovinyl)cysteine co-treated with Lipopolysaccharides] results in decreased expression of MBL1P mRNA (PMID 35811015)
- [S-(1,2-dichlorovinyl)cysteine affects the susceptibility to Lipopolysaccharides] which results in increased expression of MBNL1-AS1 mRNA (PMID 35811015)
- [S-(1,2-dichlorovinyl)cysteine affects the susceptibility to Lipopolysaccharides] which results in increased expression of MBNL2 mRNA (PMID 35811015)
- [S-(1,2-dichlorovinyl)cysteine affects the susceptibility to Lipopolysaccharides] which results in increased expression of MBOAT1 mRNA (PMID 35811015)
- [S-(1,2-dichlorovinyl)cysteine co-treated with Lipopolysaccharides] results in decreased expression of MBOAT1 mRNA (PMID 35811015)
- [S-(1,2-dichlorovinyl)cysteine affects the susceptibility to Lipopolysaccharides] which results in increased expression of MBOAT4 mRNA (PMID 35811015)
- [S-(1,2-dichlorovinyl)cysteine co-treated with Lipopolysaccharides] results in increased expression of MBOAT4 mRNA (PMID 35811015)
- [S-(1,2-dichlorovinyl)cysteine affects the susceptibility to Lipopolysaccharides] which results in increased expression of MCAM mRNA (PMID 35811015)
- [S-(1,2-dichlorovinyl)cysteine co-treated with Lipopolysaccharides] results in decreased expression of MCEMP1 mRNA (PMID 35811015)
- [S-(1,2-dichlorovinyl)cysteine co-treated with Lipopolysaccharides] results in decreased expression of MCF2L mRNA (PMID 35811015)
- [S-(1,2-dichlorovinyl)cysteine affects the susceptibility to Lipopolysaccharides] which results in increased expression of MCF2L2 mRNA (PMID 35811015)
- [S-(1,2-dichlorovinyl)cysteine affects the susceptibility to Lipopolysaccharides] which results in increased expression of MCOLN2 mRNA (PMID 35811015)
- [S-(1,2-dichlorovinyl)cysteine co-treated with Lipopolysaccharides] results in increased expression of MCOLN2 mRNA (PMID 35811015)
- [S-(1,2-dichlorovinyl)cysteine affects the susceptibility to Lipopolysaccharides] which results in increased expression of MCTP2 mRNA (PMID 35811015)
- [S-(1,2-dichlorovinyl)cysteine co-treated with Lipopolysaccharides] results in decreased expression of MCUB mRNA (PMID 35811015)
- [S-(1,2-dichlorovinyl)cysteine affects the susceptibility to Lipopolysaccharides] which results in increased expression of MDFI mRNA (PMID 35811015)
- [S-(1,2-dichlorovinyl)cysteine co-treated with Lipopolysaccharides] results in decreased expression of MDFI mRNA (PMID 35811015)
- [S-(1,2-dichlorovinyl)cysteine affects the susceptibility to Lipopolysaccharides] which results in increased expression of MEFV mRNA (PMID 35811015)
- [S-(1,2-dichlorovinyl)cysteine co-treated with Lipopolysaccharides] results in decreased expression of MEFV mRNA (PMID 35811015)
- [S-(1,2-dichlorovinyl)cysteine affects the susceptibility to Lipopolysaccharides] which results in increased expression of MEGF10 mRNA (PMID 35811015)
- [S-(1,2-dichlorovinyl)cysteine affects the susceptibility to Lipopolysaccharides] which results in increased expression of MEIG1 mRNA (PMID 35811015)
- [S-(1,2-dichlorovinyl)cysteine co-treated with Lipopolysaccharides] results in increased expression of MEIG1 mRNA (PMID 35811015)
- [S-(1,2-dichlorovinyl)cysteine affects the susceptibility to Lipopolysaccharides] which results in increased expression of MEIOSIN mRNA (PMID 35811015)
- [S-(1,2-dichlorovinyl)cysteine co-treated with Lipopolysaccharides] results in increased expression of MEIOSIN mRNA (PMID 35811015)
- [S-(1,2-dichlorovinyl)cysteine affects the susceptibility to Lipopolysaccharides] which results in increased expression of MEIS2 mRNA (PMID 35811015)
- S-(1,2-dichlorovinyl)cysteine inhibits the reaction [Lipopolysaccharides results in increased expression of MEOX2 mRNA] (PMID 35811015)
- [S-(1,2-dichlorovinyl)cysteine affects the susceptibility to Lipopolysaccharides] which results in increased expression of MEP1A mRNA (PMID 35811015)
- [S-(1,2-dichlorovinyl)cysteine affects the susceptibility to Lipopolysaccharides] which results in increased expression of MERTK mRNA (PMID 35811015)
- [S-(1,2-dichlorovinyl)cysteine co-treated with Lipopolysaccharides] results in decreased expression of MERTK mRNA (PMID 35811015)
- S-(1,2-dichlorovinyl)cysteine inhibits the reaction [Lipopolysaccharides results in increased expression of MET mRNA] (PMID 35811015)
- [S-(1,2-dichlorovinyl)cysteine affects the susceptibility to Lipopolysaccharides] which results in increased expression of METTL14-DT mRNA (PMID 35811015)
- [S-(1,2-dichlorovinyl)cysteine affects the susceptibility to Lipopolysaccharides] which results in increased expression of MFHAS1 mRNA (PMID 35811015)
- [S-(1,2-dichlorovinyl)cysteine affects the susceptibility to Lipopolysaccharides] which results in increased expression of MFSD2A mRNA (PMID 35811015)
- [S-(1,2-dichlorovinyl)cysteine affects the susceptibility to Lipopolysaccharides] which results in increased expression of MGAM mRNA (PMID 35811015)
- [S-(1,2-dichlorovinyl)cysteine affects the susceptibility to Lipopolysaccharides] which results in increased expression of MGAT3 mRNA (PMID 35811015)
- [S-(1,2-dichlorovinyl)cysteine co-treated with Lipopolysaccharides] results in decreased expression of MGAT3 mRNA (PMID 35811015)
- [S-(1,2-dichlorovinyl)cysteine co-treated with Lipopolysaccharides] results in decreased expression of MGAT4A mRNA (PMID 35811015)
- [S-(1,2-dichlorovinyl)cysteine affects the susceptibility to Lipopolysaccharides] which results in increased expression of MGAT4C mRNA (PMID 35811015)
- [S-(1,2-dichlorovinyl)cysteine co-treated with Lipopolysaccharides] results in increased expression of MGAT4C mRNA (PMID 35811015)
- [S-(1,2-dichlorovinyl)cysteine affects the susceptibility to Lipopolysaccharides] which results in increased expression of MGAT4D mRNA (PMID 35811015)
- [S-(1,2-dichlorovinyl)cysteine co-treated with Lipopolysaccharides] results in increased expression of MGAT4D mRNA (PMID 35811015)
- [S-(1,2-dichlorovinyl)cysteine affects the susceptibility to Lipopolysaccharides] which results in increased expression of MGLL mRNA (PMID 35811015)
- [S-(1,2-dichlorovinyl)cysteine affects the susceptibility to Lipopolysaccharides] which results in increased expression of MINDY2 mRNA (PMID 35811015)
- [S-(1,2-dichlorovinyl)cysteine co-treated with Lipopolysaccharides] results in decreased expression of MINDY2 mRNA (PMID 35811015)
- [S-(1,2-dichlorovinyl)cysteine co-treated with Lipopolysaccharides] results in decreased expression of MIR124-1HG mRNA (PMID 35811015)
- [S-(1,2-dichlorovinyl)cysteine affects the susceptibility to Lipopolysaccharides] which results in increased expression of MIR132 mRNA (PMID 35811015)
- S-(1,2-dichlorovinyl)cysteine inhibits the reaction [Lipopolysaccharides results in increased expression of MIR155HG mRNA] (PMID 35811015)
- [S-(1,2-dichlorovinyl)cysteine affects the susceptibility to Lipopolysaccharides] which results in increased expression of MIR17HG mRNA (PMID 35811015)
- [S-(1,2-dichlorovinyl)cysteine co-treated with Lipopolysaccharides] results in decreased expression of MIR181A2HG mRNA (PMID 35811015)
- [S-(1,2-dichlorovinyl)cysteine affects the susceptibility to Lipopolysaccharides] which results in increased expression of MIR193BHG mRNA (PMID 35811015)
- [S-(1,2-dichlorovinyl)cysteine affects the susceptibility to Lipopolysaccharides] which results in increased expression of MIR3142HG mRNA (PMID 35811015)
- [S-(1,2-dichlorovinyl)cysteine co-treated with Lipopolysaccharides] results in increased expression of MIR3142HG mRNA (PMID 35811015)
- [S-(1,2-dichlorovinyl)cysteine affects the susceptibility to Lipopolysaccharides] which results in increased expression of MIR3150BHG mRNA (PMID 35811015)
- [S-(1,2-dichlorovinyl)cysteine co-treated with Lipopolysaccharides] results in increased expression of MIR3150BHG mRNA (PMID 35811015)
- [S-(1,2-dichlorovinyl)cysteine co-treated with Lipopolysaccharides] results in decreased expression of MIR3189 mRNA (PMID 35811015)
- [S-(1,2-dichlorovinyl)cysteine affects the susceptibility to Lipopolysaccharides] which results in increased expression of MIR342 mRNA (PMID 35811015)
- S-(1,2-dichlorovinyl)cysteine inhibits the reaction [Lipopolysaccharides results in increased expression of MIR34AHG mRNA] (PMID 35811015)
- [S-(1,2-dichlorovinyl)cysteine affects the susceptibility to Lipopolysaccharides] which results in increased expression of MIR3945HG mRNA (PMID 35811015)
- [S-(1,2-dichlorovinyl)cysteine co-treated with Lipopolysaccharides] results in increased expression of MIR3945HG mRNA (PMID 35811015)
- [S-(1,2-dichlorovinyl)cysteine affects the susceptibility to Lipopolysaccharides] which results in increased expression of MIR4477B mRNA (PMID 35811015)
- [S-(1,2-dichlorovinyl)cysteine co-treated with Lipopolysaccharides] results in decreased expression of MIR4500HG mRNA (PMID 35811015)
- [S-(1,2-dichlorovinyl)cysteine co-treated with Lipopolysaccharides] results in increased expression of MIR4734 mRNA (PMID 35811015)
- [S-(1,2-dichlorovinyl)cysteine co-treated with Lipopolysaccharides] results in decreased expression of MIR503HG mRNA (PMID 35811015)
- [S-(1,2-dichlorovinyl)cysteine affects the susceptibility to Lipopolysaccharides] which results in increased expression of MIR5188 mRNA (PMID 35811015)
- [S-(1,2-dichlorovinyl)cysteine co-treated with Lipopolysaccharides] results in increased expression of MIR5188 mRNA (PMID 35811015)
- [S-(1,2-dichlorovinyl)cysteine co-treated with Lipopolysaccharides] results in decreased expression of MIR6730 mRNA (PMID 35811015)
- [S-(1,2-dichlorovinyl)cysteine affects the susceptibility to Lipopolysaccharides] which results in increased expression of MIR7111 mRNA (PMID 35811015)
- [S-(1,2-dichlorovinyl)cysteine affects the susceptibility to Lipopolysaccharides] which results in increased expression of MIR7976 mRNA (PMID 35811015)
- [S-(1,2-dichlorovinyl)cysteine affects the susceptibility to Lipopolysaccharides] which results in increased expression of MIR9-1HG mRNA (PMID 35811015)
- [S-(1,2-dichlorovinyl)cysteine co-treated with Lipopolysaccharides] results in increased expression of MIR9-1HG mRNA (PMID 35811015)
- [S-(1,2-dichlorovinyl)cysteine affects the susceptibility to Lipopolysaccharides] which results in increased expression of MKNK1-AS1 mRNA (PMID 35811015)
- [S-(1,2-dichlorovinyl)cysteine affects the susceptibility to Lipopolysaccharides] which results in increased expression of MKRN4P mRNA (PMID 35811015)
- [S-(1,2-dichlorovinyl)cysteine co-treated with Lipopolysaccharides] results in increased expression of MKRN4P mRNA (PMID 35811015)
- [S-(1,2-dichlorovinyl)cysteine affects the susceptibility to Lipopolysaccharides] which results in increased expression of MLIP mRNA (PMID 35811015)
- [S-(1,2-dichlorovinyl)cysteine co-treated with Lipopolysaccharides] results in increased expression of MLIP mRNA (PMID 35811015)
- [S-(1,2-dichlorovinyl)cysteine affects the susceptibility to Lipopolysaccharides] which results in increased expression of MLLT6 mRNA (PMID 35811015)
- [S-(1,2-dichlorovinyl)cysteine co-treated with Lipopolysaccharides] results in decreased expression of MLNR mRNA (PMID 35811015)
- [S-(1,2-dichlorovinyl)cysteine affects the susceptibility to Lipopolysaccharides] which results in increased expression of MLPH mRNA (PMID 35811015)
- [S-(1,2-dichlorovinyl)cysteine co-treated with Lipopolysaccharides] results in decreased expression of MLPH mRNA (PMID 35811015)
- [S-(1,2-dichlorovinyl)cysteine co-treated with Lipopolysaccharides] results in decreased expression of MME mRNA (PMID 35811015)
- [S-(1,2-dichlorovinyl)cysteine affects the susceptibility to Lipopolysaccharides] which results in increased expression of MMP1 mRNA (PMID 35811015)
- [S-(1,2-dichlorovinyl)cysteine co-treated with Lipopolysaccharides] results in decreased expression of MMP1 mRNA (PMID 35811015)
- [S-(1,2-dichlorovinyl)cysteine affects the susceptibility to Lipopolysaccharides] which results in increased expression of MMP10 mRNA (PMID 35811015)
- [S-(1,2-dichlorovinyl)cysteine affects the susceptibility to Lipopolysaccharides] which results in increased expression of MMP12 mRNA (PMID 35811015)
- [S-(1,2-dichlorovinyl)cysteine affects the susceptibility to Lipopolysaccharides] which results in increased expression of MMP13 mRNA (PMID 35811015)
- S-(1,2-dichlorovinyl)cysteine inhibits the reaction [Lipopolysaccharides results in increased expression of MMP2-AS1 mRNA] (PMID 35811015)
- [S-(1,2-dichlorovinyl)cysteine affects the susceptibility to Lipopolysaccharides] which results in increased expression of MMP3 mRNA (PMID 35811015)
- [S-(1,2-dichlorovinyl)cysteine affects the susceptibility to Lipopolysaccharides] which results in increased expression of MMP8 mRNA (PMID 35811015)
- [S-(1,2-dichlorovinyl)cysteine co-treated with Lipopolysaccharides] results in decreased expression of MMP8 mRNA (PMID 35811015)
- [S-(1,2-dichlorovinyl)cysteine affects the susceptibility to Lipopolysaccharides] which results in increased expression of MMRN2 mRNA (PMID 35811015)
- [S-(1,2-dichlorovinyl)cysteine co-treated with Lipopolysaccharides] results in decreased expression of MMRN2 mRNA (PMID 35811015)
- [S-(1,2-dichlorovinyl)cysteine affects the susceptibility to Lipopolysaccharides] which results in increased expression of MNDA mRNA (PMID 35811015)
- [S-(1,2-dichlorovinyl)cysteine co-treated with Lipopolysaccharides] results in decreased expression of MNDA mRNA (PMID 35811015)
- [S-(1,2-dichlorovinyl)cysteine affects the susceptibility to Lipopolysaccharides] which results in increased expression of MOB3C mRNA (PMID 35811015)
- [S-(1,2-dichlorovinyl)cysteine co-treated with Lipopolysaccharides] results in increased expression of MOB3C mRNA (PMID 35811015)
- [S-(1,2-dichlorovinyl)cysteine affects the susceptibility to Lipopolysaccharides] which results in increased expression of MORC1 mRNA (PMID 35811015)
- [S-(1,2-dichlorovinyl)cysteine affects the susceptibility to Lipopolysaccharides] which results in increased expression of MPP3 mRNA (PMID 35811015)
- [S-(1,2-dichlorovinyl)cysteine affects the susceptibility to Lipopolysaccharides] which results in increased expression of MPPED1 mRNA (PMID 35811015)
- [S-(1,2-dichlorovinyl)cysteine co-treated with Lipopolysaccharides] results in decreased expression of MPPED1 mRNA (PMID 35811015)
- [S-(1,2-dichlorovinyl)cysteine affects the susceptibility to Lipopolysaccharides] which results in increased expression of MPZ mRNA (PMID 35811015)
- [S-(1,2-dichlorovinyl)cysteine affects the susceptibility to Lipopolysaccharides] which results in increased expression of MPZL1 mRNA (PMID 35811015)
- S-(1,2-dichlorovinyl)cysteine inhibits the reaction [Lipopolysaccharides results in increased expression of MREG mRNA] (PMID 35811015)
- [S-(1,2-dichlorovinyl)cysteine affects the susceptibility to Lipopolysaccharides] which results in increased expression of MROCKI mRNA (PMID 35811015)
- [S-(1,2-dichlorovinyl)cysteine co-treated with Lipopolysaccharides] results in increased expression of MROH9 mRNA (PMID 35811015)
- [S-(1,2-dichlorovinyl)cysteine affects the susceptibility to Lipopolysaccharides] which results in increased expression of MRPS15P1 mRNA (PMID 35811015)
- [S-(1,2-dichlorovinyl)cysteine co-treated with Lipopolysaccharides] results in increased expression of MRPS15P1 mRNA (PMID 35811015)
- [S-(1,2-dichlorovinyl)cysteine affects the susceptibility to Lipopolysaccharides] which results in increased expression of MRPS24 mRNA (PMID 35811015)
- [S-(1,2-dichlorovinyl)cysteine co-treated with Lipopolysaccharides] results in increased expression of MRPS24 mRNA (PMID 35811015)
- S-(1,2-dichlorovinyl)cysteine inhibits the reaction [Lipopolysaccharides results in decreased expression of MRVI1 mRNA] (PMID 35811015)
- [S-(1,2-dichlorovinyl)cysteine affects the susceptibility to Lipopolysaccharides] which results in increased expression of MS4A2 mRNA (PMID 35811015)
- [S-(1,2-dichlorovinyl)cysteine co-treated with Lipopolysaccharides] results in increased expression of MS4A2 mRNA (PMID 35811015)
- [S-(1,2-dichlorovinyl)cysteine co-treated with Lipopolysaccharides] results in decreased expression of MS4A6A mRNA (PMID 35811015)
- [S-(1,2-dichlorovinyl)cysteine affects the susceptibility to Lipopolysaccharides] which results in increased expression of MSC mRNA (PMID 35811015)
- [S-(1,2-dichlorovinyl)cysteine co-treated with Lipopolysaccharides] results in increased expression of MSC mRNA (PMID 35811015)
- [S-(1,2-dichlorovinyl)cysteine affects the susceptibility to Lipopolysaccharides] which results in increased expression of MSH2 mRNA (PMID 35811015)
- [S-(1,2-dichlorovinyl)cysteine co-treated with Lipopolysaccharides] results in increased expression of MSH4 mRNA (PMID 35811015)
- [S-(1,2-dichlorovinyl)cysteine affects the susceptibility to Lipopolysaccharides] which results in increased expression of MT1E mRNA (PMID 35811015)
- S-(1,2-dichlorovinyl)cysteine inhibits the reaction [Lipopolysaccharides results in increased expression of MT1M mRNA] (PMID 35811015)
- S-(1,2-dichlorovinyl)cysteine inhibits the reaction [Lipopolysaccharides results in increased expression of MT2A mRNA] (PMID 35811015)
- [S-(1,2-dichlorovinyl)cysteine affects the susceptibility to Lipopolysaccharides] which results in increased expression of MTCO1P4 mRNA (PMID 35811015)
- [S-(1,2-dichlorovinyl)cysteine affects the susceptibility to Lipopolysaccharides] which results in increased expression of MTND1P11 mRNA (PMID 35811015)
- [S-(1,2-dichlorovinyl)cysteine affects the susceptibility to Lipopolysaccharides] which results in increased expression of MTTP mRNA (PMID 35811015)
- [S-(1,2-dichlorovinyl)cysteine co-treated with Lipopolysaccharides] results in increased expression of MTTP mRNA (PMID 35811015)
- [S-(1,2-dichlorovinyl)cysteine affects the susceptibility to Lipopolysaccharides] which results in increased expression of MTUS1 mRNA (PMID 35811015)
- [S-(1,2-dichlorovinyl)cysteine co-treated with Lipopolysaccharides] results in decreased expression of MTUS1 mRNA (PMID 35811015)
- [S-(1,2-dichlorovinyl)cysteine affects the susceptibility to Lipopolysaccharides] which results in increased expression of MUC13 mRNA (PMID 35811015)
- [S-(1,2-dichlorovinyl)cysteine co-treated with Lipopolysaccharides] results in increased expression of MUC19 mRNA (PMID 35811015)
- [S-(1,2-dichlorovinyl)cysteine affects the susceptibility to Lipopolysaccharides] which results in increased expression of MUC5AC mRNA (PMID 35811015)
- [S-(1,2-dichlorovinyl)cysteine co-treated with Lipopolysaccharides] results in decreased expression of MVB12B mRNA (PMID 35811015)
- [S-(1,2-dichlorovinyl)cysteine co-treated with Lipopolysaccharides] results in increased expression of MX1 mRNA (PMID 35811015)
- S-(1,2-dichlorovinyl)cysteine inhibits the reaction [Lipopolysaccharides results in increased expression of MX1 mRNA] (PMID 35811015)
- S-(1,2-dichlorovinyl)cysteine inhibits the reaction [Lipopolysaccharides results in increased expression of MX2 mRNA] (PMID 35811015)
- [S-(1,2-dichlorovinyl)cysteine co-treated with Lipopolysaccharides] results in increased expression of MXD1 mRNA (PMID 35811015)
- [S-(1,2-dichlorovinyl)cysteine affects the susceptibility to Lipopolysaccharides] which results in increased expression of MYB mRNA (PMID 35811015)
- [S-(1,2-dichlorovinyl)cysteine affects the susceptibility to Lipopolysaccharides] which results in increased expression of MYBPC1 mRNA (PMID 35811015)
- [S-(1,2-dichlorovinyl)cysteine co-treated with Lipopolysaccharides] results in increased expression of MYBPC1 mRNA (PMID 35811015)
- S-(1,2-dichlorovinyl)cysteine inhibits the reaction [Lipopolysaccharides results in decreased expression of MYBPH mRNA] (PMID 35811015)
- [S-(1,2-dichlorovinyl)cysteine affects the susceptibility to Lipopolysaccharides] which results in increased expression of MYC mRNA (PMID 35811015)
- [S-(1,2-dichlorovinyl)cysteine co-treated with Lipopolysaccharides] results in decreased expression of MYCL mRNA (PMID 35811015)
- [S-(1,2-dichlorovinyl)cysteine affects the susceptibility to Lipopolysaccharides] which results in increased expression of MYH11 mRNA (PMID 35811015)
- [S-(1,2-dichlorovinyl)cysteine co-treated with Lipopolysaccharides] results in decreased expression of MYLK mRNA (PMID 35811015)
- [S-(1,2-dichlorovinyl)cysteine co-treated with Lipopolysaccharides] results in decreased expression of MYLK2 mRNA (PMID 35811015)
- [S-(1,2-dichlorovinyl)cysteine affects the susceptibility to Lipopolysaccharides] which results in increased expression of MYO10 mRNA (PMID 35811015)
- [S-(1,2-dichlorovinyl)cysteine affects the susceptibility to Lipopolysaccharides] which results in increased expression of MYO16 mRNA (PMID 35811015)
- [S-(1,2-dichlorovinyl)cysteine co-treated with Lipopolysaccharides] results in increased expression of MYO16 mRNA (PMID 35811015)
- [S-(1,2-dichlorovinyl)cysteine affects the susceptibility to Lipopolysaccharides] which results in increased expression of MYOF mRNA (PMID 35811015)
- [S-(1,2-dichlorovinyl)cysteine co-treated with Lipopolysaccharides] results in decreased expression of MYOF mRNA (PMID 35811015)
- [S-(1,2-dichlorovinyl)cysteine affects the susceptibility to Lipopolysaccharides] which results in increased expression of MYOZ1 mRNA (PMID 35811015)
- [S-(1,2-dichlorovinyl)cysteine co-treated with Lipopolysaccharides] results in decreased expression of MYOZ1 mRNA (PMID 35811015)
- [S-(1,2-dichlorovinyl)cysteine co-treated with Lipopolysaccharides] results in increased expression of MYRF-AS1 mRNA (PMID 35811015)
- [S-(1,2-dichlorovinyl)cysteine co-treated with Lipopolysaccharides] results in increased expression of MYRFL mRNA (PMID 35811015)
- [S-(1,2-dichlorovinyl)cysteine affects the susceptibility to Lipopolysaccharides] which results in increased expression of MYZAP mRNA (PMID 35811015)
- [S-(1,2-dichlorovinyl)cysteine co-treated with Lipopolysaccharides] results in decreased expression of MYZAP mRNA (PMID 35811015)
- [S-(1,2-dichlorovinyl)cysteine affects the susceptibility to Lipopolysaccharides] which results in increased expression of N4BP2L1 mRNA (PMID 35811015)
- [S-(1,2-dichlorovinyl)cysteine co-treated with Lipopolysaccharides] results in increased expression of NAMA mRNA (PMID 35811015)
- [S-(1,2-dichlorovinyl)cysteine affects the susceptibility to Lipopolysaccharides] which results in increased expression of NAMPT mRNA (PMID 35811015)
- [S-(1,2-dichlorovinyl)cysteine co-treated with Lipopolysaccharides] results in increased expression of NAMPT mRNA (PMID 35811015)
- [S-(1,2-dichlorovinyl)cysteine affects the susceptibility to Lipopolysaccharides] which results in increased expression of NAMPTP1 mRNA (PMID 35811015)
- [S-(1,2-dichlorovinyl)cysteine co-treated with Lipopolysaccharides] results in increased expression of NAMPTP1 mRNA (PMID 35811015)
- S-(1,2-dichlorovinyl)cysteine inhibits the reaction [Lipopolysaccharides results in decreased expression of NAP1L3 mRNA] (PMID 35811015)
- [S-(1,2-dichlorovinyl)cysteine affects the susceptibility to Lipopolysaccharides] which results in increased expression of NAP1L4P1 mRNA (PMID 35811015)
- [S-(1,2-dichlorovinyl)cysteine affects the susceptibility to Lipopolysaccharides] which results in increased expression of NAPSB mRNA (PMID 35811015)
- [S-(1,2-dichlorovinyl)cysteine co-treated with Lipopolysaccharides] results in decreased expression of NAPSB mRNA (PMID 35811015)
- [S-(1,2-dichlorovinyl)cysteine co-treated with Lipopolysaccharides] results in decreased expression of NAT8L mRNA (PMID 35811015)
- [S-(1,2-dichlorovinyl)cysteine affects the susceptibility to Lipopolysaccharides] which results in increased expression of NAV1 mRNA (PMID 35811015)
- S-(1,2-dichlorovinyl)cysteine inhibits the reaction [Lipopolysaccharides results in increased expression of NAV2 mRNA] (PMID 35811015)
- [S-(1,2-dichlorovinyl)cysteine affects the susceptibility to Lipopolysaccharides] which results in increased expression of NAV3 mRNA (PMID 35811015)
- [S-(1,2-dichlorovinyl)cysteine co-treated with Lipopolysaccharides] results in increased expression of NAV3 mRNA (PMID 35811015)
- [S-(1,2-dichlorovinyl)cysteine affects the susceptibility to Lipopolysaccharides] which results in increased expression of NBPF17P mRNA (PMID 35811015)
- [S-(1,2-dichlorovinyl)cysteine co-treated with Lipopolysaccharides] results in decreased expression of NBPF17P mRNA (PMID 35811015)
- [S-(1,2-dichlorovinyl)cysteine affects the susceptibility to Lipopolysaccharides] which results in increased expression of NBPF19 mRNA (PMID 35811015)
- [S-(1,2-dichlorovinyl)cysteine co-treated with Lipopolysaccharides] results in increased expression of NBPF19 mRNA (PMID 35811015)
- [S-(1,2-dichlorovinyl)cysteine affects the susceptibility to Lipopolysaccharides] which results in increased expression of NCALD mRNA (PMID 35811015)
- S-(1,2-dichlorovinyl)cysteine inhibits the reaction [Lipopolysaccharides results in increased expression of NCCRP1 mRNA] (PMID 35811015)
- [S-(1,2-dichlorovinyl)cysteine affects the susceptibility to Lipopolysaccharides] which results in increased expression of NCK1-DT mRNA (PMID 35811015)
- S-(1,2-dichlorovinyl)cysteine inhibits the reaction [Lipopolysaccharides results in increased expression of NCOA7 mRNA] (PMID 35811015)
- [S-(1,2-dichlorovinyl)cysteine co-treated with Lipopolysaccharides] results in decreased expression of NDC80 mRNA (PMID 35811015)
- [S-(1,2-dichlorovinyl)cysteine affects the susceptibility to Lipopolysaccharides] which results in increased expression of NDNF mRNA (PMID 35811015)
- [S-(1,2-dichlorovinyl)cysteine co-treated with Lipopolysaccharides] results in increased expression of NDNF mRNA (PMID 35811015)
- [S-(1,2-dichlorovinyl)cysteine affects the susceptibility to Lipopolysaccharides] which results in increased expression of NDUFA5P11 mRNA (PMID 35811015)
- [S-(1,2-dichlorovinyl)cysteine affects the susceptibility to Lipopolysaccharides] which results in increased expression of NDUFB4P11 mRNA (PMID 35811015)
- [S-(1,2-dichlorovinyl)cysteine co-treated with Lipopolysaccharides] results in increased expression of NDUFB4P11 mRNA (PMID 35811015)
- [S-(1,2-dichlorovinyl)cysteine affects the susceptibility to Lipopolysaccharides] which results in increased expression of NECAB1 mRNA (PMID 35811015)
- [S-(1,2-dichlorovinyl)cysteine co-treated with Lipopolysaccharides] results in increased expression of NECAB1 mRNA (PMID 35811015)
